Participants:
- eicosanoate [icosanoate]: CHEBI:32360; formula C20H39O2, charge -1; SMILES CCCCCCCCCCCCCCCCCCCC(=O)[O-]
- ATP [ATP(4−)]: CHEBI:30616; formula C10H12N5O13P3, charge -4; SMILES Nc1ncnc2c1ncn2[C@@H]1O[C@H](COP(=O)([O-])OP(=O)([O-])OP(=O)([O-])[O-])[C@@H](O)[C@H]1O
- H(+) [hydron]: CHEBI:15378; formula H, charge 1; SMILES [H+]
- icosanoyl-AMP [icosanoyl-AMP(1−)]: CHEBI:142979; formula C30H51N5O8P, charge -1; SMILES CCCCCCCCCCCCCCCCCCCC(=O)OP(=O)([O-])OC[C@H]1O[C@@H](n2cnc3c(N)ncnc32)[C@H](O)[C@@H]1O
- diphosphate [diphosphate(3−)]: CHEBI:33019; formula HO7P2, charge -3; SMILES O=P([O-])([O-])OP(=O)([O-])O
Reaction SMILES (left to right): CCCCCCCCCCCCCCCCCCCC(=O)[O-].NC1=NC=NC2=C1N=CN2[C@@H]1O[C@H](COP(=O)([O-])OP(=O)([O-])OP(=O)([O-])[O-])[C@@H](O)[C@H]1O.[H+]>>CCCCCCCCCCCCCCCCCCCC(=O)OP(=O)([O-])OC[C@H]1O[C@@H](N2/C=N\C3=C2N=CN=C3N)[C@H](O)[C@@H]1O.O=P([O-])([O-])OP(=O)([O-])O
Status: approved, chemically balanced.

Literature: PMID:25561717, PMID:20553505, PMID:9201977

These participants make up RHEA:59192: eicosanoate + ATP + H(+) = icosanoyl-AMP + diphosphate
Cross-references: MetaCyc RXN-17218
Specific form of: a long-chain fatty acid + ATP + H(+) = a long-chain fatty acyl-AMP + diphosphate (RHEA:52336)
